# Invertase 1 (SUC1, UniProt P10594); also called Beta-fructofuranosidase 1, Saccharase

Organism: Saccharomyces cerevisiae S288C
EC: 3.2.1.26
Location: Cytoplasmic
General function: Involved in hydrolase activity, hydrolyzing O-glycosyl compounds
Specific function: Hydrolysis of terminal non-reducing beta-D- fructofuranoside residues in beta-D-fructofuranosides

## Metabolites
D-Glucose; D-Fructose; water; Sucrose

## Gene Ontology
Function: hydrolase activity; hydrolase activity, acting on glycosyl bonds; hydrolase activity, hydrolyzing O-glycosyl compounds; catalytic activity
Process: carbohydrate metabolic process; metabolic process; primary metabolic process

## References
PMID 2835632, PMID 6765604